# PhnR - Psychromonadaceae/Aeromonadales

Organism: Psychromonadaceae/Aeromonadales
Source: RegPrecise 3
Regulator type: Transcription factor
Regulation mode: repressor
Genomes: Moritella sp. PE36 (7 genes); Psychromonas sp. CNPT3 (6 genes); Psychromonas ingrahamii 37 (7 genes); Aeromonas hydrophila subsp. hydrophila ATCC 7966 (7 genes)
Most common sites: ATTCTGGTCTGTACCAGATT, AAACTGGTATAGTCCAAATG, ATACTGGTATAGTCCAAATA, CATTTGGACTATACCAGTTT, AATCTGGTACAGACCAGAAT, TATTTGGTGTAGACCAGAAT

Regulated gene orthologs, most conserved first:
- phnW (2-aminoethylphosphonate:pyruvate aminotransferase (EC 2.6.1.37)): 4 of 4 genomes (PE36_23507, PCNPT3_11564, Ping_2747, AHA_1938)
- phnX (Phosphonoacetaldehyde hydrolase (EC 3.11.1.1)): 4 of 4 genomes (PE36_23497, PCNPT3_11569, Ping_2749, AHA_1940)
- phnT (2-aminoethylphosphonate ABC transporter, ATP-binding protein (TC 3.A.1.9.1)): 4 of 4 genomes (PE36_23517, PCNPT3_11554, Ping_2745, AHA_1935)
- phnU (2-aminoethylphosphonate ABC transporter, permease protein I (TC 3.A.1.9.): 4 of 4 genomes (PE36_23522, PCNPT3_11549, Ping_2744, AHA_1934)
- phnR (2-aminoethylphosphonate uptake and metabolism regulator, GntR family): 4 of 4 genomes (PE36_23527, PCNPT3_11544, Ping_2743, AHA_1937)
- phnS (2-aminoethylphosphonate ABC transporter, periplasmic binding component (TC 3.A.1.9.1)): 4 of 4 genomes (PE36_23512, PCNPT3_11559, Ping_2746, AHA_1936)
- COG0160 (4-aminobutyrate aminotransferase and related aminotransferases): 3 of 4 genomes (PE36_23502, Ping_2748, AHA_1939)

Biological process: Phosphonate utilization; 2-aminoethylphosphonate utilization
Regulator family: GntR/Others
